One subsystem of RECON1, a genome-scale metabolic model of Homo sapiens: 2 reactions and 2 genes.

reaction | equation | compartment | EC | gene rule | PMID
Beta-D-Glucosyl-2-coumarinate glucohydrolase | Cis-beta-D-Glucosyl-2-hydroxycinnamate + H2O → Cis-2-Hydroxy cinnamate + D-Glucose + H+ | cytosol | 3.2.1.21 | GBA3 | -
4-Coumarate:oxygen oxidoreductase | 2 Trans 4 Hydroxycinnamate + O2 → 2 3,4-Dihydroxy-trans-cinnamate | cytosol | - | TYR | -

Genes: GBA3, TYR

Subsystem: Stilbene, coumarine and lignin biosynthesis